Automatic matches of the figure's words to Homo sapiens gene names (unchecked): WNT7A, FZD1, CTNNB1

Caption: Schematic representation for hypothetical M2 macrophage-induced myofibroblast differentiation of LR-MSCs. Bleomycin induces severe local inflammation. The recruited M2 macrophages release high levels of Wnt7a, which promotes myofibroblast differentiation of LR-MSCs and pulmonary fibrosis through activating the Wnt/β-catenin signaling pathway
Paper: M2 macrophages promote myofibroblast differentiation of LR-MSCs and are associated with pulmonary fibrogenesis. Jiwei Hou, et al. Cell Commun Signal. 2018;16:89. PMC6260991, F7
Pathway figure: Schematic representation for hypothetical M2 macrophage-induced myofibroblast differentiation of LR-MSCs
